allograft inflammatory factor 1
KEGG ortholog K18617
Symbol: AIF1

## Functional classification
* KEGG Orthology (KO) > Brite Hierarchies > Protein families: signaling and cellular processes > Cytoskeleton proteins
* Cytoskeleton proteins > Eukaryotic cytoskeleton proteins > Actin filaments / Microfilaments > Actin-binding proteins > Cross-linking proteins

## Genes in model organisms
* Homo sapiens (human): AIF1, AIF1L
* Mus musculus (house mouse): Aif1l, Aif1
* Rattus norvegicus (rat): Aif1, Aif1l
* Danio rerio (zebrafish): aif1l

## References
* Schulze JO et al. Structural and functional characterization of human Iba proteins. FEBS J 275:4627-40 (2008) PMID:18699778
